gamma-carotene:acceptor oxidoreductase/methyltranferase (phi-ring forming)
KEGG reaction R07541

Equation:
gamma-Carotene + 2 Acceptor <=> Chlorobactene + 2 Reduced acceptor

Compounds:
- Acceptor (C00028)
- Reduced acceptor (C00030)
- gamma-Carotene (C05435, C40H56)
- Chlorobactene (C15908, C40H52)

Substrate-product pairs:
- gamma-Carotene / Chlorobactene (RC01965)

Pathways:
- Carotenoid biosynthesis (map00906)
- Biosynthesis of secondary metabolites (map01110)

Enzymes:
- carotenoid phi-ring synthase (EC 1.3.99.39)

Orthologs:
- carotenoid phi-ring synthase / carotenoid chi-ring synthase (crtU, cruE, K09879)

Comment:
- multi-step reaction
